Potential lymphangiogenesis therapies: learning from current anti-angiogenesis therapies - A review
Potential lymphangiogenesis therapies: learning from current anti-angiogenesis therapies - A review. Michael Yamakawa, et al. Med Res Rev. 2018 Sep;38(6):1769-1798. PMC6135718, F6

EGFR (also known as ERBB1 and HER1) and ERBB2 (also known as HER2/neu) are the main therapeutic targets of currently available anti-angiogenic drugs. ERBB2 lacks the ability to bind growth factor ligands and forms heterodimers with EGFR, ERBB3, or ERBB4. Monoclonal antibodies targeting the extracellular domain such as trastuzumab and pertuzumab prevent heterodimer formation, while others such as cetuximab, necitumumab, and panitumumab competitively inhibit EGFR ligand binding. Receptor tyrosine kinase inhibitors target the intracellular kinase domains and prevent signaling downstream of ligand-binding and dimer formation.

Candidate Homo sapiens genes, from OCR of the figure and alias matching: EGFR, ERBB2, MTOR
